Phosphatidylcholine + H2O <=> 2-Acyl-sn-glycero-3-phosphocholine + (9Z,12Z,15Z)-Octadecatrienoic acid
KEGG reaction R07860

Equation
Phosphatidylcholine + H2O <=> 2-Acyl-sn-glycero-3-phosphocholine + (9Z,12Z,15Z)-Octadecatrienoic acid

Compounds
  H2O (C00001, H2O)
  Phosphatidylcholine (C00157, C10H18NO8PR2)
  2-Acyl-sn-glycero-3-phosphocholine (C04233, C9H20NO7PR)
  (9Z,12Z,15Z)-Octadecatrienoic acid (C06427, C18H30O2)

Substrate-product pairs
  Phosphatidylcholine / (9Z,12Z,15Z)-Octadecatrienoic acid (RC00020)
  Phosphatidylcholine / 2-Acyl-sn-glycero-3-phosphocholine (RC00041)

Pathways
  alpha-Linolenic acid metabolism (map00592)
  Metabolic pathways (map01100)
  Biosynthesis of secondary metabolites (map01110)

Enzymes
  phospholipase A1 (EC 3.1.1.32)

Orthologs
  phospholipase A1/A2 (pldA, K01058): E. coli pldA
  cGAMP-activated phospholipase (capV, K06900)
  HRAS-like suppressor 3 (PLA2G16, K16817): human PLAAT3, PLAAT2
  phospholipase A1 (DAD1, K16818): Arabidopsis DAD1
  phospholipase A1 (LCAT3, K22389): Arabidopsis LCAT3, AT4G19860
